MNXR200405: reaction in the MetaNetX namespace

Reaction: a glycyl-[tRNAGly] (MNXM162943) + AMP (MNXM728294) = glycyl-5'-AMP (MNXM18249) + a tRNAAla (MNXM89576)
Not balanced or not checked.

The same reaction in each source database:
- MetaCyc RXN-23937: (glycyl)adenylate + a tRNAAla => a glycyl-[tRNAAla] + AMP
